PF 5168899
organism not stated, Comparative Toxicogenomics Database, MeSH C560873

Interactions in context:
- PF 5168899 inhibits the reaction [IGF1 protein results in increased phosphorylation of AKT1 protein] (PMID 21402045)
- PF 5168899 inhibits the reaction [IGF1 protein affects the localization of FOXO3 protein] (PMID 21402045)
